Pathway: siroheme biosynthesis
Organism: Salmonella arizonae (strain ATCC BAA-731 / CDC346-86 / RSK2980)

Class: Porphyrin-containing compound metabolism

Sub-pathway: precorrin-2 from uroporphyrinogen III
Step 1 of 1: Siroheme synthase, gene cysG (SARI_04135), UniProt A9MME5, EC 2.1.1.107, 1.3.1.76, 4.99.1.4
  uroporphyrinogen III + 2 S-adenosyl-L-methionine = precorrin-2 + 2 S-adenosyl-L-homocysteine + H(+) [RHEA:32459]
  precorrin-2 + NAD(+) = sirohydrochlorin + NADH + 2 H(+) [RHEA:15613]
  siroheme + 2 H(+) = sirohydrochlorin + Fe(2+) [RHEA:24360]
  Evidence for the pathway: by sequence model

Sub-pathway: sirohydrochlorin from precorrin-2
Step 1 of 1: Siroheme synthase, gene cysG (SARI_04135), UniProt A9MME5, EC 2.1.1.107, 1.3.1.76, 4.99.1.4
  uroporphyrinogen III + 2 S-adenosyl-L-methionine = precorrin-2 + 2 S-adenosyl-L-homocysteine + H(+) [RHEA:32459]
  precorrin-2 + NAD(+) = sirohydrochlorin + NADH + 2 H(+) [RHEA:15613]
  siroheme + 2 H(+) = sirohydrochlorin + Fe(2+) [RHEA:24360]
  Function: Multifunctional enzyme that catalyzes the SAM-dependent methylations of uroporphyrinogen III at position C-2 and C-7 to form precorrin-2 via precorrin-1. Then it catalyzes the NAD-dependent ring dehydrogenation of precorrin-2 to yield sirohydrochlorin. Finally, it catalyzes the ferrochelation of sirohydrochlorin to yield siroheme.
  Evidence for the pathway: by sequence model

Sub-pathway: siroheme from sirohydrochlorin
Step 1 of 1: Siroheme synthase, gene cysG (SARI_04135), UniProt A9MME5, EC 2.1.1.107, 1.3.1.76, 4.99.1.4
  uroporphyrinogen III + 2 S-adenosyl-L-methionine = precorrin-2 + 2 S-adenosyl-L-homocysteine + H(+) [RHEA:32459]
  precorrin-2 + NAD(+) = sirohydrochlorin + NADH + 2 H(+) [RHEA:15613]
  siroheme + 2 H(+) = sirohydrochlorin + Fe(2+) [RHEA:24360]
  Function: Multifunctional enzyme that catalyzes the SAM-dependent methylations of uroporphyrinogen III at position C-2 and C-7 to form precorrin-2 via precorrin-1. Then it catalyzes the NAD-dependent ring dehydrogenation of precorrin-2 to yield sirohydrochlorin. Finally, it catalyzes the ferrochelation of sirohydrochlorin to yield siroheme.
  Evidence for the pathway: by sequence model
